Water Pollutants, Chemical
Aquarana catesbeiana, Comparative Toxicogenomics Database, MeSH D014874

Interactions in context:
- Water Pollutants, Chemical inhibits the reaction [Triiodothyronine binds to TTR protein] (PMID 12649043)
